A biochemical reaction

## Equation
Methylimidazole acetaldehyde + NAD+ + H2O <=> Methylimidazoleacetic acid + NADH + H+

## Compounds
* H2O (C00001, H2O)
* NAD+ (C00003, C21H28N7O14P2)
* NADH (C00004, C21H29N7O14P2)
* H+ (C00080, H)
* Methylimidazole acetaldehyde (C05827, C6H8N2O)
* Methylimidazoleacetic acid (C05828, C6H8N2O2)

## Substrate-product pairs
* NAD+ / NADH (RC00001)
* Methylimidazole acetaldehyde / Methylimidazoleacetic acid (RC00080)

## Pathways
* Histidine metabolism (map00340)
* Metabolic pathways (map01100)

This reaction is 3-methylimidazole acetaldehyde:NAD+ oxidoreductase.
KEGG reaction R04996

## Enzymes
* aldehyde dehydrogenase [NAD(P)+] (EC 1.2.1.5)

## Orthologs
* aldehyde dehydrogenase (NAD(P)+) (ALDH3, K00129): human ALDH3A1, ALDH1A3, ALDH3B1, ALDH3B2
